A KEGG ortholog group

Pathways
* Ribosome (map03010)

Functional classification
* KEGG Orthology (KO) > Brite Hierarchies > Protein families: genetic information processing > Ribosome
* KEGG Orthology (KO) > Brite Hierarchies > RNA family > Non-coding RNAs
* Ribosome > Ribosomal RNAs > Mitochondrial rRNA
* Non-coding RNAs > Ribosomal RNA > Mitochondrial rRNA

Name of this ortholog: mitochondrial 5S ribosomal RNA
KEGG ortholog K28346
Symbol: rrn5

Genes in model organisms
* Arabidopsis thaliana (thale cress): rrn5
* Oryza sativa japonica (Japanese rice): rrn5

References
* Spencer DF et al. Primary sequence of wheat mitochondrial 5S ribosomal ribonucleic acid: functional and evolutionary implications. Biochemistry 20:4022-9 (1981) PMID:7284306
